Nfa20840 regulon
Rhodococcus opacus B4, RegPrecise 3

Regulator family: GntR/Others
Regulator locus tag: ROP_14220
Regulog: Nfa20840 - Nocardiaceae
Regulator type: Transcription factor
Size: 4 genes in 4 operons
Method: comparative genomics reconstruction; positions are relative to the first gene's start codon

Regulated operons:
- Arth_3540-2. Site: CGTCTTGTATACAGCAAG at -105 (score 5.6). Genes: Arth_3540-2 (ROP_14210): Major facilitator superfamily transporter.
- Nfa20840. Sites: GATGGTGTGAACATCCCG at -318 (score 3.5); ATTGGTGTATACATATTG at -37 (score 4.3); CATATTGTATGCAACAAA at -26 (score 4.8). Genes: Nfa20840 (ROP_14220): Transcriptional regulator, GntR family.
- Arth_3542-3. Sites: TTTGTTGCATACAATATG at -56 (score 4.8); CAATATGTATACACCAAT at -45 (score 4.3). Genes: Arth_3542-3 (ROP_14230): Nitrilase/cyanide hydratase and apolipoprotein N-acyltransferase.
- Arth_3539. Site: CTTGCTGTATACAAGACG at -114 (score 5.6). Genes: Arth_3539 (ROP_14200): Protein of unknown function DUF2848.
